Reconstitution of the Costunolide Biosynthetic Pathway in Yeast and Nicotiana benthamiana
Reconstitution of the Costunolide Biosynthetic Pathway in Yeast and Nicotiana benthamiana . Qing Liu, et al. PLoS One. 2011;6(8):e23255. PMC3156125, Figure 1

GAS, germacrene A synthase.
